Organism: Rickettsia canadensis

Sub-pathway: isocitrate from oxaloacetate
Step 1 of 2: Citrate synthase, gene gltA, UniProt P51041, EC 2.3.3.16
  oxaloacetate + acetyl-CoA + H2O = citrate + CoA + H(+) [RHEA:16845]

Pathway: tricarboxylic acid cycle (carbohydrate metabolism) in Rickettsia canadensis.
